Organism: Dictyoglomus thermophilum

Member: Beta-1,4-xylanase, gene xynA, UniProt Q12603, EC 3.2.1.8
  Endohydrolysis of (1->4)-beta-D-xylosidic linkages in xylans.
  Location: Secreted

Pathway: xylan degradation (glycan degradation) in Dictyoglomus thermophilum.
